dacF to sigF operon
Bacillus subtilis 168, SubtiWiki

Genes in order:
1. dacF (BSU_23480): penicillin-binding protein I, D-alanyl-D-alanine carboxypeptidase
2. spoIIAA (BSU_23470): anti-anti-SigF
3. spoIIAB (BSU_23460): anti-sigma factor, protein serine kinase
4. sigF (BSU_23450): RNA polymerase forespore-specific (early) sigma factor SigF

Repressed by: abrB
Sigma factor: sigF, sigG
